Cell type: Phloem pole pericycle, root
Species: Arabidopsis thaliana
Database: GreenCells
Tissue: root

Published markers (3):
- bZIP6 (basic leucine-zipper 6): bZIP6; https://doi.org/10.1016/j.devcel.2022.01.008
- TET5 (tetraspanin5): TET5; https://doi.org/10.1016/j.molp.2021.01.001
- TPPD (Haloacid dehalogenase-like hydrolase (HAD) superfamily protein): TPPD; https://doi.org/10.1016/j.molp.2021.01.001
